PRP40 (SGD:S000001495)
GO-CAM causal activity model. Organism: Saccharomyces cerevisiae S288C.

Annotated activities:
- PRP40 has RNA binding [direct assay: PMID 8622699]
- PRP40 acts in mRNA splicing, via spliceosome [direct assay: PMID 8622699]
Other statements:
- PRP40 (located in nucleus) [mutant phenotype: PMID 15020406]
- PRP40 (part of U1 snRNP) [direct assay: PMID 9630245]
- PRP40 (part of U2-type prespliceosome) [direct assay: PMID 16618970]